Text mining of the figure suggests these Homo sapiens genes: AMOT, CDX2, TEAD4, RBPJ, NF2

Caption: Position-dependent regulation of cell fate in the preimplantation embryo: known and hypothetical mechanisms. Regulation of the Hippo pathway is central to the first cell fate decision. In inside cells, a junctional complex comprised of NF2 and AMOT phosphorylated at S176 activates the Hippo pathway. This leads in turn to the phosphorylation of YAP and TAZ and their exclusion from nuclei, rendering them transcriptionally inactive. In outside cells, apicobasal polarity leads to the sequestration of AMOT dephosphorylated at S176 to the apical domain, resulting in the inactivation of the Hippo pathway. Unphosphorylated YAP is therefore able to go to the nucleus where it can bind to TEAD4 to activate CDX2 transcription and drive TE fate. Other factors, such as mechanical forces, GPCR and PCP signalling may act as cell shape and position sensors and lead to the activation of YAP and TAZ in outside cells principally via modulation of the actin cytoskeleton. Notch signalling, activated in outside cells only via an unknown mechanism, contributes to the transcription of Cdx2 to establish TE fate. TJ: tight junctions. Actin filaments are represented in red. The apical domain of TE cells is outlined in purple and cell–cell junctions are delineated in blue.
Paper: Towards understanding the roles of position and geometry on cell fate decisions during preimplantation development. John S. Biggins, et al. Semin Cell Dev Biol. 2015 Dec;47-48:74-79. PMC4683091, F2
Pathway figure: Position-dependent regulation of cell fate in the preimplantation embryo: known and hypothetical mechanisms
